# Serine--tRNA ligase, cytoplasmic (gene SARS, UniProt P49591, HMDBP00646, locus 1p13.3); also called SerRS, Serine--tRNA ligase, Seryl-tRNA(Ser/Sec) synthetase, Seryl-tRNA synthetase

Organism: Homo sapiens
Type: enzyme
EC: 6.1.1.11
Location: Cytoplasm
General function: Involved in nucleotide binding
Specific function: Catalyzes the attachment of serine to tRNA(Ser). Is also probably able to aminoacylate tRNA(Sec) with serine, to form the misacylated tRNA L-seryl-tRNA(Sec), which will be further converted into selenocysteinyl-tRNA(Sec).
Domains: tRNA-synt_2b (PF00587), Seryl_tRNA_N (PF02403)

## Reactions
reaction R03662 (experimental data)
reaction R08218 (experimental data)

## Associated metabolites
L-Serine (PMID 17139284, 17016423, 16950556, 16081124, 16517553); Adenosine monophosphate; Pyrophosphate; Adenosine triphosphate; Phosphate

## Pathways
3-Phosphoglycerate dehydrogenase deficiency (SMP00721); Aminoacyl-tRNA biosynthesis (map00970); Dihydropyrimidine Dehydrogenase Deficiency (DHPD) (SMP00179); Dimethylglycine Dehydrogenase Deficiency (SMP00484); Dimethylglycine Dehydrogenase Deficiency (SMP00242); Glycine, serine and threonine metabolism (map00260); Hyperglycinemia, non-ketotic (SMP00485); Non Ketotic Hyperglycinemia (SMP00223); Sarcosinemia (SMP00244); selenocysteinyl-tRNA(Sec) biosynthesis

## Gene Ontology
Biological process: tRNA processing; tRNA aminoacylation for protein translation; selenocysteinyl-tRNA(Sec) biosynthetic process; seryl-tRNA aminoacylation
Cellular component: cytosol; mitochondrion
Component: cell part; intracellular part; cytoplasm
Function: binding; nucleotide binding; catalytic activity; nucleoside binding; purine nucleoside binding; adenyl nucleotide binding; adenyl ribonucleotide binding; atp binding; ligase activity; ligase activity, forming carbon-oxygen bonds; ligase activity, forming aminoacyl-trna and related compounds; aminoacyl-trna ligase activity; serine-trna ligase activity
Molecular function: ATP binding; RNA binding; serine-tRNA ligase activity
Process: metabolic process; biosynthetic process; macromolecule metabolic process; cellular macromolecule metabolic process; rna metabolic process; ncrna metabolic process; trna metabolic process; trna aminoacylation; trna aminoacylation for protein translation; macromolecule biosynthetic process; cellular macromolecule biosynthetic process; translation; seryl-trna aminoacylation

## References
PMID 14702039, PMID 15489334, PMID 16710414, PMID 19608861, PMID 17525332, PMID 9431993